Receptor: CDH11
Organism: Homo sapiens
Protein name: Cadherin-11

Ligands in cell-cell communication lists:
- ANGPTL4 (Angiopoietin-related protein 4): listed by CellChatDB (via LIANA), CellChatDB v2, Cellinker (via LIANA), ConnectomeDB2025, LIANA consensus, NicheNet v2; ANGPTL signalling; secreted signaling; PMID 30049845, 28740178
- CDH11 (Cadherin-11): listed by ConnectomeDB2025; inferred from the human pair; PMID 29742438
- CDH2 (Cadherin-2): listed by NicheNet v1; predicted
- CDH8 (Cadherin-8): listed by ConnectomeDB2025; inferred from the human pair; PMID 29742438